Organism: Campylobacter concisus (strain 13826)

Member: Acyl carrier protein, gene acpP (Ccon26_15490), UniProt A7ZF37
  Location: Cytoplasm
  Function: Carrier of the growing fatty acid chain in fatty acid biosynthesis.
  Evidence for the pathway: by sequence model
Member: Beta-ketoacyl-[acyl-carrier-protein] synthase III, gene fabH (Ccon26_04060), UniProt A7ZC01, EC 2.3.1.180
  malonyl-[ACP] + acetyl-CoA + H(+) = 3-oxobutanoyl-[ACP] + CO2 + CoA [RHEA:12080]
  Location: Cytoplasm
  Evidence for the pathway: by sequence model

Pathway: fatty acid biosynthesis (lipid metabolism) in Campylobacter concisus (strain 13826).
